galactose degradation I (Leloir pathway)

Organism: Homo sapiens
Source: HumanCyc (Pathway Commons 12) PWY-6317

Steps in order:

1. beta-D-galactose → alpha-D-galactose
Equation: beta-D-galactose -> alpha-D-galactose
Location: cytosol
Enzyme or catalyst: aldose 1-epimerase (GALM) (EC 5.1.3.3)
PMID: 12753898
Next: step 2

2. alpha-D-galactose + ATP → alpha-D-galactose 1-phosphate + ADP + H+
Equation: ATP + alpha-D-galactose -> ADP + H+ + alpha-D-galactose 1-phosphate
Location: cytosol
Enzyme or catalyst: Galactokinase (GALK1) [cytoplasm] (EC 2.7.1.6)
Next: step 3

3. UDP-D-glucose + alpha-D-galactose 1-phosphate → UDP-alpha-D-galactose + alpha-D-glucose 1-phosphate
Equation: alpha-D-galactose 1-phosphate + UDP-D-glucose -> alpha-D-glucose 1-phosphate + UDP-alpha-D-galactose
Location: cytosol
Enzyme or catalyst: Galactose-1-phosphate uridylyltransferase (GALT) (EC 2.7.7.12)
Next: step 4, step 6, step 5

4. alpha-D-glucose 1-phosphate → beta-D-glucose 1-phosphate
Equation: alpha-D-glucose 1-phosphate -> beta-D-glucose 1-phosphate
Location: cytosol
Next: step 5

5. beta-D-glucose 1-phosphate → beta-D-glucose 6-phosphate
Equation: beta-D-glucose 1-phosphate -> beta-D-glucose 6-phosphate
Location: cytosol
EC 5.4.2.6

6. UDP-alpha-D-galactose → UDP-D-glucose
Equation: UDP-alpha-D-galactose -> UDP-D-glucose
Location: cytosol
Enzyme or catalyst: UDP-glucose 4-epimerase (GALE) with cofactor NAD+ (EC 5.1.3.2)
Human UDP-galactose 4-epimerase is a bifunctional enzyme that interconverts UDP-glucose and UDP-galactose as well as UDP-N-acetylglucosamine (UDP-GlcNAc) and UDP-N-acetylgalactosamine (UDP-GalNAc). The recombinant human enzyme has been expressed in the yeast Saccharomyces cerevisiae and Pichia pastoris expression systems. Its epimerization activity on UDP-galactose and UDP-GalNAc substrates was demonstrated in both crude and purified preparations of enzyme (PMID 15175331). The Sus scrofa (pig) enzyme has been purified directly from submaxillary gland and was also shown to catalyze the interconversion of both UDP-glucose and UDP-galactose, and UDP-GlcNAc and UDP-GalNAc (PMID 6885800).
PMID: 9973283, 15175331

Participating genes (4): GALE, GALK1, GALM, GALT